# 2-methylisoborneol synthase
KEGG ortholog K16218
Symbol: mibs
EC: 4.2.3.118

[Functional classification]
* KEGG Orthology (KO) > Not Included in Pathway or Brite > Unclassified: metabolism > Enzymes with EC numbers
* Enzymes > 4. Lyases > 4.2  Carbon-oxygen lyases > 4.2.3  Acting on phosphates > 4.2.3.118  2-methylisoborneol synthase

[References]
* Wang CM and Cane DE. Biochemistry and molecular genetics of the biosynthesis of the earthy odorant methylisoborneol in Streptomyces coelicolor. J Am Chem Soc 130:8908-9 (2008) PMID:18563898
* Giglio S et al. Biosynthesis of 2-methylisoborneol in cyanobacteria. Environ Sci Technol 45:992-8 (2011) PMID:21174459
